MNXR149024: R04906

Reaction: 5-hydroxyindoleacetylglycine = (5-hydroxyindol-3-yl)acetate
Not balanced or not checked.
EC numbers: 6.3.2.-

The same reaction in each source database:
- KEGG R04906: 5-Hydroxyindoleacetate <=> 5-Hydroxyindoleacetylglycine
- ModelSEED rxn03357 (R04906): 5-Hydroxyindoleacetate = 5-Hydroxyindoleacetylglycine
